Pathway figure: Bioavailability and Metabolic Fate of (Poly)phenols from Hull-Less Purple Whole-Grain Barley in Humans
Paper: Bioavailability and Metabolic Fate of (Poly)phenols from Hull-Less Purple Whole-Grain Barley in Humans. María-Engracia Cortijo-Alfonso, et al. Nutrients. 2025 Oct;17(19). PMC12526210, F5

Caption: Proposed metabolic pathway for the generation of non-specific colonic (poly)phenolic-derived metabolites detected following the acute intake of purple WGB biscuits
